LINC02357 (Homo sapiens): relations recorded in Comparative Toxicogenomics Database

LINC02357 is affected by S-(1,2-dichlorovinyl)-L-cysteine [PMID 35811015].